Regulated entity: MAP2K4
Type: protein
Organism: Homo sapiens
Identifier: P45985
Protein name: Dual specificity mitogen-activated protein kinase kinase 4

Curated causal relations that act on it:
3b (ORF3b protein, Severe acute respiratory syndrome-related coronavirus) up-regulates the activity of MAP2K4 (indirect).
  Evidence (PMID 21561061; Homo sapiens): An enhanced phosphorylation of JNK and MEK4 was observed in cells expressing 3b ascompared to control cells expressing GFP

FLNA (Filamin-A) up-regulates the activity of MAP2K4 by binding.
  Evidence (PMID 20156194; Homo sapiens): We used Filamin-A-deficient cells to show that Filamin A enhances MKK7 activation and is important for synergistic stress-induced JNK activation in vivo. Thus Filamin A is a novel member of the group of scaffold proteins whose function is to link two MAPKKs together and promote JNK activation. The present study provides evidence that Filamin A is one of the 'binder' molecules presumed to directly and closely connect MKK4 and MKK7 so that they can mediate this tyrosine/threonine phosphorylation. We showed that Filamin A (as well as Filamin B and C) associate with MKK7 and MKK4, but not with JNK1 itself

FLNA (Filamin-A) up-regulates MAP2K4 by binding.
  Evidence (PMID 9006895; Homo sapiens, melanoma cell): Sek-1 binds directly and specifically to the actin-binding protein abp-280. As a consequence, active sek-1 is capable of phosphorylating and activating in vitro added bacterial recombinant sapk.

MAP3K3 (Mitogen-activated protein kinase kinase kinase 3) up-regulates the activity of MAP2K4 by binding.
  Evidence (PMID 9162092; Homo sapiens, COS-7 cell): These data indicate that mkk3 is preferentially activated by mekk3, whereas mkk4 is activated both by mekk2 and mekk3.

MAPK8IP3 (C-Jun-amino-terminal kinase-interacting protein 3) up-regulates MAP2K4 by binding.
  Evidence (PMID 10523642; Homo sapiens): Overexpression of full-length jsap1 in cos-7 cells led to a considerable enhancement of jnk3 activation, and modest enhancement of jnk1 and jnk2 activation, by the mekk1-sek1 pathwaythe regions of jsap1 that bound jnk, sek1, and mekk1 were distinct from one another. Jnk and mekk1 also bound jsap1 in vitro, suggesting that these interactions are direct.

SH3RF1 (E3 ubiquitin-protein ligase SH3RF1) up-regulates MAP2K4 by binding.
  Evidence (PMID 12514131; Homo sapiens, neuron): We confirmed that posh binds activated rac1 and find that it also binds all mlk family members tested and interacts with mkk4/7 as well as jnk1 and jnk2.

TAOK2 (Serine/threonine-protein kinase TAO2) up-regulates the activity of MAP2K4 by binding.
  Evidence (PMID 10660600; Homo sapiens, prostate gland cancer cell): Immunoprecipitated psk phosphorylates myelin basic protein and transfected psk stimulates mkk4 and mkk7 and activates the c-jun n-terminal kinase mitogen-activated protein kinase pathway.

MAP2K4 (Dual specificity mitogen-activated protein kinase kinase 4) up-regulates the activity of MAP2K4 by phosphorylation at Thr261 (LVDSIAKtRDAGCRP), Ser257 (ISGQLVDsIAKTRDA).
  Evidence (PMID 9162092; in vitro): Ser221 and, to a lesser extent, Thr225 in MKK4 as necessary sites for basal and MEKK-induced autophosphorylation and activation of MKK4.

MAP3K1 (Mitogen-activated protein kinase kinase kinase 1) up-regulates the activity of MAP2K4 by phosphorylation at Thr261 (LVDSIAKtRDAGCRP).
  Evidence (PMID 9712898; Homo sapiens): The gck-ctd-mekk1 interaction is sufficiently stable to support mekk1 s phosphorylation of its substrate, sek1
  Evidence (PMID 9712898; Homo sapiens): The gck-ctd-mekk1 interaction is sufficiently stable to support mekk1 s phosphorylation of its substrate, SEK1

MAP3K10 (Mitogen-activated protein kinase kinase kinase 10) up-regulates the activity of MAP2K4 by phosphorylation.
  Evidence (PMID 9182538; Homo sapiens): MST/MLK2, a member of the mixed lineage kinase family, directly phosphorylates and activates SEK1, an activator of c-Jun N-terminal kinase/stress-activated protein kinase.

MAP3K11 (Mitogen-activated protein kinase kinase kinase 11) up-regulates MAP2K4 by phosphorylation at Thr261 (LVDSIAKtRDAGCRP), Ser257 (ISGQLVDsIAKTRDA).
  Evidence (PMID 10727406; Homo sapiens): These data suggest that mlk-3 phosphorylates sek1 directly and that it does so specifically on those residues known to activate sek1 in vivo.
  Evidence (PMID 15328343; Homo sapiens): These data suggest that mlk-3 phosphorylates sek1 directly and that it does so specifically on those residues known to activate sek1 in vivo.

MAP3K11 (Mitogen-activated protein kinase kinase kinase 11) up-regulates the activity of MAP2K4 by phosphorylation at Ser257 (ISGQLVDsIAKTRDA).
  Evidence (PMID 9003778; Homo sapiens, COS-1 cell): These data suggest that mlk-3 phosphorylates sek1 directly and that it does so specifically on those residues known to activate sek1 in vivo.

MAP3K12 (Mitogen-activated protein kinase kinase kinase 12) up-regulates the activity of MAP2K4 by phosphorylation at Ser257 (ISGQLVDsIAKTRDA).
  Evidence (PMID 25594179; Homo sapiens): As expected, DLK significantly increased MKK4 phosphorylation on Ser257 / Thr261, and myrAKT1 enhanced MKK4 phosphorylation on Ser78 (XREF_FIG). While MKK4 activated by DLK had strong activity in phosphorylating JNK3, MKK4 expressed with DLK and AKT1 together exhibited little activity, even though the two samples had similar levels of Ser257 / Thr261 phosphorylation (XREF_FIG).

MAP3K2 (Mitogen-activated protein kinase kinase kinase 2) up-regulates the activity of MAP2K4 by phosphorylation.
  Evidence (PMID 11343802; Homo sapiens, HEK-293 cell): Both mekk2 and mekk3 are able to activate the jun kinase pathway in vivo. However, following routine immunoprecipitation in triton x-100, mekk2 but not mekk3 is able to effectively phosphorylate both sek-1 and mek-1 and to undergo autophosphorylation

MAP3K20 (Mitogen-activated protein kinase kinase kinase 20) up-regulates the activity of MAP2K4 by phosphorylation.
  Evidence (PMID 11416147; Homo sapiens): We show here that members of the mixed-lineage kinase (MLK) family (including MLK1, MLK2, MLK3, and dual leucine zipper kinase [DLK]) are expressed in neuronal cells and are likely to act between Rac1/Cdc42 and MKK4 and -7 in death signaling.

MAP3K4 (Mitogen-activated protein kinase kinase kinase 4) up-regulates the activity of MAP2K4 by phosphorylation.
  Evidence (PMID 9841871; Homo sapiens, HEK-293 cell): When truncated mapkkk4 (deltamapkkk4) was overexpressed in hek293 cells, it was constitutively activeco-expressed map kinase kinase (mkk)-1, mkk-4, mkk-3 and mkk-6 were activated in vivo by deltamapkkk4. All of the above mkks purified from escherichia coli were phosphorylated and activated by deltamapkkk4 immunoprecipitates in vitro.

MAP3K5 (Mitogen-activated protein kinase kinase kinase 5) up-regulates the activity of MAP2K4 by phosphorylation at Thr261 (LVDSIAKtRDAGCRP).
  Evidence (PMID 8974401; Homo sapiens): A map kinase kinase kinase (mapkkk), termed ask1, was identified that activated two different subs of map kinase kinases (mapkk), sek1 (or mkk4) and mkk3/mapkk6 (or mkk6), which in turn activated stress-activated protein kinase (sapk, also known as jnk;c-jun amino-terminal kinase)
  Evidence (PMID 8974401; Homo sapiens, COS-7 cell): A MAP kinase kinase kinase (MAPKKK), termed ASK1, was identified that activated two different subgroups of MAP kinase kinases (MAPKK), SEK1 (or MKK4) and MKK3/MAPKK6 (or MKK6), which in turn activated stress-activated protein kinase (SAPK, also known as JNK; c-Jun amino-terminal kinase) and p38 subgroups of MAP kinases, respectively.

MAP3K7 (Mitogen-activated protein kinase kinase kinase 7) up-regulates the activity of MAP2K4 by phosphorylation.
  Evidence (PMID 9278437; Homo sapiens): Mitogen-activated protein kinase kinase 4 (mkk4)/stress-activated protein kinase/extracellular signal-regulated kinase (sek1), a dual-specificity kinase that phosphorylates and activates jnk, synergized with tak1 in activating jnk.Taken together, these results identify TAK1 as a regulator in the HPK1 --> TAK1 --> MKK4/SEK1 --> JNK kinase cascade and indicate the involvement of JNK in the TGF-beta signaling pathway.

MAP3K8 (Mitogen-activated protein kinase kinase kinase 8) up-regulates MAP2K4 by phosphorylation.
  Evidence (PMID 22435554; Homo sapiens): Furthermore, we found that immunoprecipitated tpl-2 could directly phosphorylate and activate both mek-1 and mkk4 (also known as sek-1)

EPHB1 (Ephrin type-B receptor 1) up-regulates the activity of MAP2K4 by relocalization.
  Evidence (PMID 26319181): The phosphorylated CNK1 interacts with ephrinB1. The binding of ephrinB1 to CNK1 connects RhoA and p115RhoGEF with ephrinB1-associated MKK4, promoting JNK activation and cell migration.

WDR62 (WD repeat-containing protein 62) up-regulates the activity of MAP2K4 by relocalization.
  Evidence (PMID 30566428; Mus musculus): In the WT brain, the WDR62 scaffold organizes a protein complex including MEKK3, MKK4/7, and JNK1 to control NPC development during corticogenesis

AKT (protein family: AKT1, AKT2, AKT3) down-regulates MAP2K4 by phosphorylation at Ser80 (IERLRTHsIESSGKL).
  Evidence (PMID 11707464; Homo sapiens, HEK-293 cell): Akt phosphorylated sek1 on serine 78.

AKT (protein family: AKT1, AKT2, AKT3) down-regulates the activity of MAP2K4 by phosphorylation at Ser80 (IERLRTHsIESSGKL).
  Evidence (PMID 11707464; Homo sapiens, HEK-293T cell): Akt (Protein Kinase B) Negatively Regulates SEK1 by Means of Protein Phosphorylation. In vitro and in vivo (32)P labeling indicated that Akt phosphorylated SEK1 on serine 78. The SEK1 mutant SEK1(S78A) was resistant to Akt-induced inhibition.

AKT1 (RAC-alpha serine/threonine-protein kinase) down-regulates MAP2K4 by phosphorylation at Ser80 (IERLRTHsIESSGKL).
  Evidence (PMID 11707464; Homo sapiens, HEK-293 cell): Akt phosphorylated sek1 on serine 78.

SRMS (Tyrosine-protein kinase Srms) down-regulates the activity of MAP2K4 by phosphorylation at Tyr307 (LATGRFPyPKWNSVF), Tyr269 (RDAGCRPyMAPERID).
  Evidence (PMID 37020040; Homo sapiens, HEK-293T cell): SRMS directly phosphorylates MKK4 and inhibits MKK4-JNK-c-Jun activation upon platinum treatment. Platinum treatment-induced ROS activates SRMS, which inhibits MKK4 kinase activity by directly phosphorylating MKK4 at Y269 and Y307, and consequently attenuates MKK4-JNK activation.